S-sulfhydration in kidney diseases
S-sulfhydration: Novel insights into the antioxidant and antiinflammation in age-related diseases. Fei Liu, et al. J Adv Res. 2026 Mar;81(NA). PMC12957852, F4

Effects of S-sulfhydration in kidney diseases. Within the kidney, cystine is initially converted to cysteine, which is then further transformed into H2S with the assistance of CBS and CSE enzymes. The presence of H2S promotes the S-sulfhydration modification of SIRT1. On one hand, it exerts regulatory control over autophagy through the promotion of LC3B. Conversely, it effectively inhibits renal fibrosis and NFκB activation by suppressing STAT3 phosphorylation. This dual action serves to attenuate the heightened levels of inflammatory factors in renal tissue, ameliorate damage to renal podocytes and mesangial cells, and ultimately impede the progression of chronic renal disease. The S-sulfhydration of MEK1 facilitates DNA damage repair through ERK1/2 signalling and inhibits RAS/RAF-mediated MEK1 phosphorylation. The S-sulfhydration of Keap1 accelerates the dissociation of Keap1 and Nrf2, enabling Nrf2 to translocate into the nucleus and regulate the glomerular filtration rate. Additionally, S-sulfhydration of AMPK suppresses fibroblast activation through the AKT/AMPK/mTOR signalling pathway. H2S donors GYY4137 and NaHS inhibit IL-4/STAT6 signalling and diminish the infiltration of M1 and M2 macrophages, thereby eliciting anti-inflammatory and anti-fibrotic effects. H2S donors also inhibit TGFβ1-mediated SMAD3 phosphorylation and the formation of SMAD3/SMAD4 complex, thereby ameliorating renal fibrosis. NFκB, nuclear factor kappa-light-chain-enhancer of activated B cells; STAT3, signal transducer and activator of transcription 3; MEK1, MAP kinase 1; ERK1/2, extracellular regulated protein kinases; Keap1, kelch-like ECH-associated protein 1; Nrf2, nuclear factor-erythroid-2-related factor 2; AMPK, adenosine 5‘-monophosphate (AMP)-activated protein kinase; TGFβ1, transforming growth factor-β1; SMAD3, SMAD family member 3

Text mining of the figure suggests these Homo sapiens genes: BMP2, SMAD1, SMAD5, SMAD4, RUNX2, DLX5, TRPV3, TRPV6, CTNNB1, OPA1, SIRT3, MSC, DNMT1, SP1, HDAC6, MYD88, IRAK4, IRAK1, MT-CO2
